MNXR120558: reaction in the MetaNetX namespace

Reaction: diphosphate (MNXM11) + N-3-fumaramoyl-(S)-2,3-diaminopropanoyl-adenylate (MNXM164925) = N(3)-fumaramoyl-(S)-2,3-diaminopropanoate (MNXM145671) + H(+) (MNXM1) + ATP (MNXM3)
Mass and charge balanced.
EC numbers: 2.7.7

The same reaction in each source database:
- MetaCyc RXN-16988: N-3-fumaramoyl-L-2,3-diaminopropanoate + ATP + H+ => N-3-fumaramoyl-(S)-2,3-diaminopropanoyl-adenylate + diphosphate
- ModelSEED rxn43408: ATP + 3-{[(2E)-4-amino-4-oxobut-2-enoyl]amino}-L-alanine = PPi + N-3-fumaramoyl-(S)-2,3-diaminopropanoyl-adenylate
